MICA: pathway-derived functional interactions
Reactome functional interaction network. Organism: Homo sapiens.

MICA is functionally linked, without direction, to [same complex, shared input] HCST, KLRK1.